UMP biosynthesis via salvage pathway in Macrococcoides caseolyticum (strain JCSC5402) (Macrococcus caseolyticus)

Class: Pyrimidine metabolism

Sub-pathway: UMP from uracil
Step 1 of 1: Uracil phosphoribosyltransferase, gene upp (MCCL_1765), UniProt B9E8F4, EC 2.4.2.9
  UMP + diphosphate = 5-phospho-alpha-D-ribose 1-diphosphate + uracil [RHEA:13017]
  Cofactors: Mg(2+)
  Regulation: Allosterically activated by GTP.
  Function: Catalyzes the conversion of uracil and 5-phospho-alpha-D-ribose 1-diphosphate (PRPP) to UMP and diphosphate.
  Evidence for the pathway: by sequence model

Sub-pathway: UMP from uridine
Step 1 of 1: Uridine kinase, gene udk (MCCL_1250), UniProt B9E6Y9, EC 2.7.1.48
  uridine + ATP = UMP + ADP + H(+) [RHEA:16825]
  cytidine + ATP = CMP + ADP + H(+) [RHEA:24674]
  Location: Cytoplasm
  Evidence for the pathway: by sequence model
